Organism: Homo sapiens
Source: HGNC, mainclass

Members (4):
1. SCNN1A, SCNN1B, SCNN1D, SCNN1G

Category: Sodium channels epithelial